Pathway figure: Lipid metabolic reprogramming and its interaction with oncogenic signaling in cancer
Paper: Lipid metabolism as a central driver of immune remodeling and therapeutic vulnerability in metastatic colorectal cancer. Yuru Shang, et al. Lipids Health Dis. 2026;25(NA). PMC13277021, F1
Candidate Homo sapiens genes, from OCR of the figure and alias matching: KRAS, PCSK9, CD36, APC, MTOR, SCD, FASN, LDLR, HMGCR, ACLY
Candidate Mus musculus genes, from OCR of the figure and alias matching: Kras, Pcsk9, Cd36, Apc, Mtor, Cpt2, Fasn, Ldlr, Acc, Hmgcr, Acly

Caption: Lipid metabolic reprogramming and its interaction with oncogenic signaling in cancer. This schematic diagram illustrates the reprogramming of lipid metabolism in cancer cells and its interactions with oncogenic signaling pathways. Extracellular fatty acids (FFAs) and oxidized low-density lipoprotein (oxLDL) are taken up by transporters such as FATP, CD36, FABP, and LDLR and converted into acyl-CoA for β-oxidation or storage in lipid droplets. De novo lipid synthesis is driven by ACLY, ACC, and FASN, whereas cholesterol synthesis occurs via the HMGCR-mediated mevalonate pathway. These processes are regulated primarily by SREBP-1 and SREBP-2. Oncogenic pathways, including the KRAS-PI3K-AKT-mTOR and Wnt/β-catenin signaling pathways, promote lipid synthesis and metabolic adaptation, whereas AMPK inhibits lipidogenesis by targeting ACC. Furthermore, NF-κB synergistically enhances the expression of lipid metabolism-related genes with SREBP. These pathways collectively constitute a metabolic signaling network that supports tumor growth and progression
